fto (ZFIN:ZDB-GENE-061108-1)
Organism: Danio rerio
Type: Gene Ontology causal activity model

Annotated activities:
- fto acts causally upstream of or within chordate embryonic development [mutant phenotype: PMID 24503721]
- fto acts causally upstream of or within left/right pattern formation [mutant phenotype: PMID 24503721]
- fto acts causally upstream of or within positive regulation of canonical Wnt signaling pathway [mutant phenotype: PMID 24503721]
- fto acts causally upstream of or within cilium assembly [mutant phenotype: PMID 24503721]